Organism: Pseudomonas aeruginosa PAO1
General function: Carbohydrate transport and metabolism
Specific function: Catalyzes the reversible isomerization between hydroxypyruvate and 2-hydroxy-3-oxopropanoate (also termed tartronate semialdehyde)

## Metabolites
Hydroxypyruvic acid; Tartronate semialdehyde

Protein: Hydroxypyruvate isomerase (hyi, PA1501)